Organism: Dehalococcoides mccartyi (strain CBDB1)

Member: Cobalamin biosynthesis protein CobD, gene cobD (cbdbA638), UniProt Q3ZX56
  Location: Cell membrane; Multi-pass membrane protein
  Function: Converts cobyric acid to cobinamide by the addition of aminopropanol on the F carboxylic group.
  Evidence for the pathway: by sequence model
Member: Cobyric acid synthase, gene cobQ (cbdbA890), UniProt Q3ZXQ8
  Function: Catalyzes amidations at positions B, D, E, and G on adenosylcobyrinic A,C-diamide. NH(2) groups are provided by glutamine, and one molecule of ATP is hydrogenolyzed for each amidation.
  Evidence for the pathway: by sequence model

Pathway: adenosylcobalamin biosynthesis (cofactor biosynthesis) in Dehalococcoides mccartyi (strain CBDB1).
